Organism: Homo sapiens
Source: DIANA-TarBase

Experimentally supported targets (132):
NUP160, ANXA11, SASH1, DYRK1A, PSMA3, FNIP2, YTHDC1, CHGB, EI24, KLHDC2, JADE1, HMG20A, OGA, SYNJ2, IPO13, FXN, DAZAP2, ZNF280D, GIT1, EFNA1, SLC20A1, MYDGF, DDX17, NDC1, DNAJC5,
TNRC6A, PSMB8, MT1G, MCL1, BCAR1, MICAL3, BRWD1, TRIM25, SAMD4B, BMS1, MKNK2, PLEKHA6, ELL2, MMP14, PAIP1, MYL9, CASK, MXD1, BCL2L11, ATP5IF1, EEIG1, CERCAM, TMBIM6, REV3L, NKIRAS2,
BDKRB2, ZFP36, TANC2, PCNT, PIGT, ELK4, RASAL2, DDX41, SH3PXD2B, POLR1B, RPL10A, HUWE1, XPO6, TMEM127, ZDHHC13, APLP2, GATD1, POU2F1, CHD3, SND1, RBFOX2, NF1, OTUD1, DENND5B, EIF4B,
ZNFX1, ATAD1, FOSL2, COLEC12, MATCAP2, ARNT2, LTBP1, PHC3, AAK1, SLC33A1, STX16, ZBTB14, ASH1L, COX7C, PPM1E, IL24, SHROOM1, SMARCC1, SUPT16H, KDM2B, VPS39, CIZ1, VOPP1, SEMA4C, ABHD17B,
SETD3, PPP1R15B, KDM6B, EIF3B, CNTN1, NFE2L1, STK26, EIF4G2, RPL10, FAXC, TAGLN2, FBXL2, KIDINS220, ENPP1, PRKAR1A, FASN, FOXN3, DIAPH1, HECTD2, TTC39B, C14orf119, RASSF8, IGF2BP1, CAST, ALDH3A2,
MED25, KLHL22, RAPGEF6, APMAP, CCND1, FEN1, ARRDC2

microRNA: hsa-miR-324-3p
